Cacna1b (MGI:MGI:88296)
Organism: Mus musculus
Type: Gene Ontology causal activity model

Annotated activities:
- Cacna1b has high voltage-gated calcium channel activity [direct assay: PMID 23648579]
- Cacna1b acts causally upstream of or within regulation of blood pressure [mutant phenotype: PMID 11296258]
- Cacna1b acts causally upstream of or within calcium ion transmembrane transport (occurs in neuron; occurs in dorsal root ganglion) [mutant phenotype: PMID 12074836]
- Cacna1b acts causally upstream of or within regulation of heart contraction [mutant phenotype: PMID 11296258]
- Cacna1b acts causally upstream of or within calcium ion transport [mutant phenotype: PMID 11296258]
- Cacna1b acts causally upstream of or within locomotory behavior [mutant phenotype: PMID 12890773]
- Cacna1b acts causally upstream of or within regulation of calcium ion transport [mutant phenotype: PMID 12074836]
- Cacna1b acts causally upstream of or within response to pain [mutant phenotype: PMID 12074836]
- Cacna1b acts causally upstream of or within neurotransmitter secretion [mutant phenotype: PMID 12827191]
- Cacna1b has protein binding; input Cacnb2 [physical interaction: PMID 10328888]
- Cacna1b has protein binding; input Tspan13 [physical interaction: PMID 23648579]
- Cacna1b has protein binding; input Cask [physical interaction: PMID 18054859]
- Cacna1b has protein binding; input Cacnb3 [physical interaction: PMID 10328888]
- Cacna1b has protein binding; input Cacnb1 [physical interaction: PMID 10328888]
- Cacna1b has protein binding; input Cacnb4 [physical interaction: PMID 10328888]
- Cacna1b has voltage-gated calcium channel activity; occurs in dorsal root ganglion; occurs in neuron [mutant phenotype: PMID 12074836]
- Cacna1b has voltage-gated calcium channel activity [mutant phenotype: PMID 12827191]
Other statements:
- Cacna1b (located in dendrite (part of spinal cord ventral horn; part of motor neuron)) [direct assay: PMID 15451373]
- Cacna1b (located in membrane) [direct assay: PMID 18054859]
- Cacna1b (located in neuronal cell body (part of motor neuron; part of spinal cord ventral horn)) [direct assay: PMID 15451373]
- Cacna1b (part of voltage-gated calcium channel complex) [direct assay: PMID 10328888]